Organism: Polaromonas naphthalenivorans CJ2
Source: RegPrecise 3
Regulator type: Transcription factor
Regulation mode: repressor
Size: 2 genes in 1 operons
Method: comparative genomics reconstruction; positions are relative to the first gene's start codon

Regulated operons:
- nrdA-nrdB. Sites: ACACTACCTGTAGTGG at -190 (score 5.6); GCACTAGCTGTAGTGC at -159 (score 5.3). Genes: nrdA (Pnap_3385): Ribonucleotide reductase of class Ia (aerobic), alpha subunit (EC 1.17.4.1); nrdB (Pnap_3386): Ribonucleotide reductase of class Ia (aerobic), beta subunit (EC 1.17.4.1).

Regulon: NrdR regulon
Biological process: Deoxyribonucleotide biosynthesis
Effector: Deoxyribonucleotides
Regulator family: NrdR
Regulator locus tag: Pnap_2908
Regulog: NrdR - Comamonadaceae
